Curated chemical-gene interactions, Comparative Toxicogenomics Database (part 1 of 5)
Organism: Homo sapiens

The compound results in decreased expression of mRNA:
- ACACB, ACVRL1, ADA, ADAM7, ADGRG3, ADORA2A, AFDN-DT, AKNA, ANKAR, ANKRD40, ANKS1B, AP1G2, AP5Z1, APRT, ARHGAP4, ARHGEF19, ARHGEF9, ARL16, ASXL1, ATP1A1, BAIAP3, BCLAF3, BRPF1, BTN3A1, BTN3A2, C1QTNF6, C3orf18, C3orf36, CAHM, CAMSAP2, CAPN10, CARD11, CBLB, CCAR2, CCDC69, CD22, CD3E, CDC37L1, CEP78, CIITA, CLDN8, CLUH, CLYBL, CMTM1, CNP, CNTNAP3B, CPZ, CRIPAK, CRTC3, CTBP1, CTPS2, CTSW, CXXC5, CYB5B, DARS1, DBIL5P2, DCHS1, DENND1C, DGCR6, DGLUCY, DIS3L, DNAJC24, DSC1, DVL1, DVL3, EEF1D, EEF1G, EEF2, EFNA4, EIF3D, ENGASE, ENO3, EPCAM, EPHB4, ERICH6B, ERMP1, ERP27, F3, FAM168A, FASTK, FBRS, FBXO32, FBXO41, FBXW7, FLT3LG, FUS, FYCO1, GATAD2A, GFAP, GJA10, GLI1, NOP53, GOLGA8A, GPR22, GPX8, HDAC7, HEXD, HMGA1, HNRNPUL2, HRAS, IDH3B, IFNL3, IGHD, IL27, INO80E, INPPL1, INTS7, ITGAD, ITGAL, ITGB7, KAT6B, KCNJ1, KCNN4, KLK15, KRTAP5-8, LAT, LEMD1, LGALS9C, LRRC23, LRRC47, LTB, MAP3K14, MAP4K1, MAZ, MCRIP1, METTL4, MFSD8, MIRLET7BHG, MPRIP, MTFP1, MZB1, NCOR2, NELL2, NFATC1, NFATC3, NFKBIE, NFS1, NISCH, NKX1-2, NLRC5, NOL6, NSUN2, NT5C, NUBP2, NUDCD3, NUFIP1, ODF2, P2RY8, PACS2, PAFAH1B3 (PMID 25812627)
- PAX8, PCSK4, PIK3C2B, PLS1, PLXNB2, PLXND1, POLR3H, POLRMT, PPM1G, PPP1R12C, PPP1R14B, PRKD2, PRMT5, PRPF3, PRPF6, PRSS36, PYGM, QARS1, RAB11FIP4, RABL6, RASGRP2, RBBP4, RBM14, RBM41, RIOX1, RPL10L, RPL13, RPL28, RPL3, RPL8, RPLP0, RPS2, RPS2P32, RPUSD4, S100G, SBF1, SCARB1, SCRN2, SENP3, SEPTIN9, SERAC1, SETBP1, SFI1, SFMBT2, SGPL1, SHQ1, SLC25A13, SLC25A29, SLC25A6, SLC35F3, SLC37A1, SLC43A3, SMAD3, SMPD2, SPG7, SSR2, STAB1, STUM, SUN2, SUOX, SUPT16H, SURF6, SUSD4, SYTL2, TAP1, TBC1D10C, TCEA3, TCHP, TELO2, TGIF2, THOP1, TMEM138, TRIM65, TRPV6, TTL, TYK2, TYSND1, UBE2Q1, ULK3, URM1, VILL, VPS33A, VPS37B, VWC2L, WASH2P, WIZ, WNT10B, YTHDC1, ZAP70, ZC3H4, ZDHHC15, ZFYVE28, ZGPAT, ZGRF1, ZKSCAN5, ZMAT1, ZNF136, ZNF286A, ZNF337, ZNF609, ZNF614, ZNF615, ZNF629, ZNF850, ZNRF4, ZPLD1, ZRSR2, ZSCAN21 (PMID 25812627)
- ACKR4, ACP3, AICDA, AMN, ANLN, ASF1B, ASPM, ATP2A1-AS1, ATRIP, AUNIP, AURKB, BEST3, BIRC5, BLM, BNIP3, BPHL, BRICD5, BUB1B, C1orf216, CABLES1, CCDC150, CCDC34, CCND3, CD52, CD79B, CDC25B, CDC25C, CDC45, CDCA3, CDCA5, CDCA8, CDK1, CENPE, CENPM, CENPN, CENPW, CFAP73, CHAC2, CIT, CKS1B, COL5A1, CORO6, MT-CO2, MT-CO3, CPNE2, CXCR4, MT-CYB, DEPDC1B, DEPP1, DLEU2, DNA2, DPCD, DTYMK, E2F2, E2F7, E2F8, ECT2, EIF5AL1, ENO1, ERCC6L, ESCO2, ESPL1, EXO1, FABP5, FABP6, FAM111B, FAM162A, RUMY1, RUMY2, RUMY3, RUMY4, SACK1D, FANCA, FBXO5, FHL1P1, FIRRM, FMO1, FOXM1, FOXN4, GBE1, GLA, GTSE1, HAUS8, HBEGF, HFM1, HILPDA, HJURP, HMGB1, HMGB1P5, HMGB2, HNRNPA1P10, HPDL, HSPA8, ID3, IFNAR2, IFT70A, IGLL1, IGLL5, IGLV1-40, IGLV1-44, IGLV2-14, IGLV3-19, IGLV3-25, IGLV5-45, IGLV7-46, IL7R, INCENP, JOSD2, KATNB1, KCNH2, KIF11, KIF14, KIF15, KIF18A, KIF18B, KIF20A, KIF20B, KIF22, KIF24, KIF2C, KIFC1, KLHL21, KPNA2, LAMP5, LDHA, LILRB2, LINC01013, LINC01224, LINC01962, LINC02947, LRR1, MAD1L1, MAD2L1, MCM10, MIPEP, MIR17HG, MIR210HG, MKI67, MNS1, MPEG1, MRO, MTATP8P2, MXD3, MYBL1, MYC, NCAPG, NCAPH, NDC80, NME1, NOL4 (PMID 36326898)
- NOL9, NRAV, NRM, NTF3, NUDT1, OIP5, ORC1, OSR2, P2RY10, P4HA1, PBK, PGAM1, PITPNM2, PKMYT1, PLCD3, PLEKHG4B, PLK4, PNP, POC1A, POFUT4, POLQ, POLR1G, POP1, PSPC1, PSRC1, PTTG1, RAD51, RAD51AP1, RAD54L, RAG1, RAG2, RASSF6, RCC1, RECQL4, RGS13, RTKN2, RUBCNL, SAC3D1, SCAT1, SEMA3F, SHCBP1, SKA3, SLC35E3, SLC6A6, SLCO4A1, SNAI2, SNX22, SOX1-OT, SPA17, SPC24, SPC25, SPHK1, SSBP4, SUV39H1, SUV39H2, TAF5, TAS1R1, TCL1A, TCL1B, TEDC2, TFRC, TICRR, TK1, TMCC2, TMCO6, TMEM177, TRIB1, TRIP13, MT-TQ, TROAP, TSHR, TTC21A, TTK, TUBA1B, TUBB, TUBB4B, TUBBP1, UBE2C, UCP2, UHRF1, VPREB1, VPS33B, WDR54, WDR62, ZBTB48, ZDHHC11, ZNF295-AS1, ZNF331, ZNF530 (PMID 36326898)
- ACTL7B, ACTRT2, ADAMTSL5, ADIPOQ, ALPL, AOC2, ATG14, C1QTNF5, CAMKK1, CEL, CRLF1, CTNND1, DDX19A, DOCK7, DUSP9, EFCC1, FAM131B, FBXO24, FZD9, GOLGA3, HKDC1, HOXB3, HOXB9, HSD11B2, IL37, JAM3, LGALS7B, LTB4R2, MAGEE1, MDFI, MESP1, MMP11, MTARC2, P3H4, RASL10B, RIN3, RNF207, SCAMP5, SEMA6A, SIX5, SYMPK, TENM3, TLR6, TRAM2, TTC23, TUB, ZNF697, ZNF784 (PMID 23146750)
- ABCB1, ABCC1, ABCC2, ABCC5, ATM, BAK1, CD163, CDH1, CGA, CGB3, CTNNB1, CYP4A22, DSC2, ERVFRD-1, ERVW-1, FOLR1, GCM1, HMOX1, HSPA5, IL1A, IL1R1, IL6R, ITGA6, NFKB1, NFKBIA, NOS2, NOS3, PCNA, PGF, PPARA, PPARG, SLC19A2, SLC19A3, SLC27A1, SLC2A1, SLC30A1, SLC38A1, SLC38A2, SLC5A6, SLC6A4, SNAI1, TGFB1, TGFBR1, VEGFA, VEGFB (PMID 32790152)
- ADAR, C1S, C2, CCL2, CCL5, CFB, CMPK2, DDX60, ETV7, GBP4, HERC6, HSH2D, IFI35, IFI44, IFI6, IFIH1, IFIT1, IFIT2, IFIT3, IFIT5, IGFL2-AS1, ITGB6, KRT6A, LAMC2, LIPC, MX1, MX2, OAS1, OAS2, OAS3, PIP4K2B, PLPP3, PLSCR1, PNPLA3, SAMD9, SECTM1, STAT1, TP63, USP18, XAF1 (PMID 37738295)
- AASS, ABAT, ACSS2, ADH1A, ADH4, ANKRD1, AQP9, ARG1, ART4, BCAR3-AS1, BRINP1, CYP39A1, DIO1, F13B, FDPS, FMO5, G6PC1, GBA3, HAO2, HEG1, HSD17B13, HULC, OPRPN, OTC, PID1, PKLR, RNF125, SERPIND1, SLC22A10, SLC6A1, SNORD49B, SPP2, SYT7, THRSP, TLR4, TP53INP2, TUBB2A, WASIR2 (PMID 32588087)
- ANGPTL4, C6, C9, CAT, CFLAR, ESR1, FDFT1, FGA, FGB, FSTL1, HNF1A, HNF4A, IGF1, KNG1, MIR30A, NR1I2, NRG1, PAH, PLG, RNF187, RTN4, SCD, SHH, SNRPN, SQLE, TOP2A, TPM2, ZBTB20 (PMID 25868421)
- ABCA1, ABCG5, ABCG8, ACAT2, APOE, BAAT, CYP27A1, LDLR, NPC1L1, NR0B2, NR1H3, NR1H4, SLCO1B1, SREBF1, SREBF2, SULT2A1, UGT2B4, UGT2B7, VLDLR (PMID 32253466)
- EEF1A1, EEF1A1P5, FGFBP1, IER3, IL1B, MT-RNR1, MT-RNR2, MTRNR2L1, MTRNR2L12, MTRNR2L8, MT-ND3, RPL27A, RPL7A, S100A14, S100A4, SNHG1, TPT1, TUBA1C, ZFAS1 (PMID 38568856)
- CCL1, FAM66E, H1-3, MBD3L1, MIR153-2, MIR3201, MIR4310, MIR4451, MT1H, SNORA2B, SUCLA2-AS1, TAS2R50, TMEM236, TRIM48, ZNF430, ZNF474 (PMID 38513818)
- AKR1C1, ALPP, AMD1, CA9, DHFR, HDC, KYNU, LCMT2, MAT2A, NSD1, PAFAH1B1, PIGM, POLR1B, RRM2, TPMT (PMID 23978341)
- ABCB11, ADH1B, ADH1C, CLDN1, CLEC2D, CXCL10, ELN, GFRA2, RN7SL2, TAT, TNFSF10, TRIM29, UGT2B10, UNC13D (PMID 27153767)
- A2M, AFP, APOB, CHST9, MYL10, NUPR1, SDC2, TF, TMEM52B (PMID 36251517)
- ACOX2, CCNA2, CCNB1, CCNE1, DNMT3B, FABP1, HMGCR, KITLG, TET1 (PMID 32068100)
- ALOX15, CCL7, MMP2, TLR3 (PMID 32219433)
- CYP7A1, F10, NFE2L2, PPARD (PMID 23567314)
- EGR1, HGF, SLC2A12, TGFB2 (PMID 37302725)
- CYP2C19, CYP3A4, UGT1A1 (PMID 31809754)
- AHRR, CYP2E1 (PMID 35548680)
- FOXA2, PAX6 (PMID 39933616)
- GJA1, GJA4 (PMID 32971237)
- LSS, SLC22A19 (PMID 36864359)
- APOA1 (PMID 31676336)
- BCL2 (PMID 19468714)
- CPS1 (PMID 21723365)
- CYP11A1 (PMID 21641976)
- DHCR7 (PMID 38199259)
- KLF4 (PMID 37834465)
- MYH7 (PMID 34134420)
- TTF1 (PMID 34246126)

The compound results in increased expression of mRNA:
- AAK1, ABI3BP, ACAD11, ADGRD1, ADM2, AFAP1L2, ALS2CL, AMZ1, ANK3, ANKRD22, ANTXR2, ANXA4, APOL6, ARAP2, ARRDC3, ASPHD2, BATF3, BEST1, BEX4, C1orf53, C8orf44, CA5B, CABP1, CALD1, CAMKK1, CAPG, CAPN5, CCDC144BP, CCL22, CCL5, CCPG1, CDC14B, CEACAM21, CERKL, CHMP2B, CHST3, CIDECP1, CNTLN, CNTN4, COL6A3, COPB2-DT, CPLANE2, CR2, CYP2R1, CYP2U1-AS1, CYP4V2, CYRIA, DBNDD1, DIRAS1, DMGDH, DTWD2, DTX2, EBI3, EOGT, EPM2A-DT, ESRP1, ETV5, EYA4, FAM106A, FAM227B, FAM228B, FAS, FCER2, FCGR2A, FICD, FMNL3, FOXJ2, GAB2, GALNT3, GALNT6, GAN, GDF15, GOLGA8A, GPR55, GSDME, GVINP1, H1-2, H1-3, H1-4, H2AC11, H2AC6, H2BC18, H2BC20P, H2BC21, H2BC5, H4C8, HLA-DQA2, HNF4A, IL21R, IL32, IL6ST, IRAK2, IRAK4, ITGAL, ITPR1, ITPR1-DT, JAK2, KAZN, KBTBD11, KCNQ1OT1, KIF21B, KLHDC7B, KLHL29, LACC1, LAMP3, LEPR, LINC02693, LINC03016, LINC03040, LINC-PINT, LMO2, LRP1, LRRC25, LTK, LY9, LYRM9, MDK, MEI1, MERTK, MFAP4, MIR635, MPZ, MSH2-OT1, MVB12B, MYCL, MYO1D, NFAM1, NFIL3, NHSL1, NIBAN1, NLRP3, NOL3, NPIPB2, OPLAH, OSCAR, P2RX1, P2RX7, PAG1, PAPPA2, PCLO, PDZD7, PIP5KL1, PKD1, PLXNA1, PPIL6, PPM1L, PPP1R15A, PRELID3A, PTAFR, PTPDC1 (PMID 36326898)
- RAB27A, RAB3D, RASGRP1, RENBP, RFFL, RGS3, RIMBP3, RN7SL1, NR4A2, RNU4-1, ROCK1P1, RPLP0P2, RPS6KL1, RXRA, RYR2, SDC3, SGK3, SGTB, SH3BP2, SKIL, SLC16A4, SLC26A11, SLC28A2-AS1, SLC33A1, SLC41A2, SLFN5, SMG1P3, SNORA73B, SPNS3, SPON2, SPRED1, SRGAP3, SRP72P2, STAG3, STAT4, SYTL1, TDRKH-AS1, TIGIT, TK2, TMCC3, TMEM121B, TMEM123-DT, TMEM154, TMPRSS3, TMTC1, TNC, TNFRSF9, TNFSF4, TREML2, TRIM2, MT-TI, TSC22D3, TSPAN11, TUFT1, UNC79, VIM-AS1, VSIR, WIPI1, WNK3, XYLT1, ZBTB37, ZBTB38, ZBTB8A, ZFAND2A-DT, ZNF18, ZNF25, ZNF460, ZNF487, ZNF583, ZNF624, ZNF674, ZNF717, ZNNT1 (PMID 36326898)
- AADACL2, ACP1, ADGRE4P, APLF, ARG1, ARHGAP44, ARL4A, ASB14, ASF1A, ASZ1, ATP1A2, ATP5F1E, DMAC2L, B4GALT5, BCO1, BNC1, BSPRY, C1D, C20orf203, C2orf72, CA6, CALCRL, CATSPERG, CBLN4, CCDC166, CCDC28A, CD200, CD300LG, CETN2, CIDEA, CILP, CLCA2, CLSPN, CMAS, CNBD1, COX20, CR1L, CRIPT, CRISPLD1, CRYBA1, CSNK1A1P1, CSRP3, CSTL1, CYTL1, DDR2, DGKH, DLG2, DNAH6, DNAJB7, DRD5, EFR3B, EGFEM1P, EIF3J, ELOVL2, EMBP1, EMX2OS, ENTPD8, EPHA5, ETFBKMT, ETV4, EXTL1, FAM222B, FAT1, FBLL1, FBXL4, FGFR1OP2, GABRG2, GHITM, GKN2, GLB1L, GNG13, GOLPH3L, GPR61, GPR83, GRXCR1, GUSBP10, HAVCR1, HCRTR2, HEPACAM2, HNMT, HNRNPLL, HOXB13, IGSF11, ISCU, ITGA2, IZUMO2, KCNJ10, KIRREL1, KRT16P2, KRTAP13-2, LCE3C, LINC00589, LOX, LRRK1, LRRN1, LY6S-AS1, MAGEA8, MAGI2, MAP3K9, MARVELD3, MB, MBL2, MCMDC2, MIR7-3HG, MISP, MLLT3, MMD2, MMP8, MYRFL, NAA30, NCKAP1, NDUFA5, NOL7, NOX3, NOXRED1, NPL, NT5C3A, NXF2, ODAD2, OR5AK2, OSGIN1, PCDHB15, PCDHB16, PCTP, PDE6C, PER3, PIGY, PLCE1, PLS3, PLXNA4, PPP2R3A, PRAME, PRB2, PSRC1, PTGR1, QNG1, RAB3IP, RBM26-AS1, REG4, REXO2, RFESD, RGCC, RGMB, RGS11, RHOXF2B, RIBC2, ROR2, RTF2, SCN1A, SERPINB10 (PMID 25812627)
- SERTAD4, SETMAR, SHC4, SLC22A4, SLC26A7, SNX4, CBY2, SPX, STKLD1, STON2, STX18, TAS2R8, TBPL1, THNSL1, THOC7, TMEM14C, TMEM272, TNFSF15, TPBG, TPD52L1, TPD52L3, TRDN, TRIM42, TRMT1L, TRPC1, TSTD2, TTC28-AS1, USP6, VCF2, VSTM2B, WBP4, WFDC8, WFIKKN2, WIF1, WNT5A, GET1, XKR5, ZNF441, ZNF541, ZNF695, ZP1 (PMID 25812627)
- ABCG1, LPA, ASNS, ATF3, CCNB1, CCND1, CDKN1A, CREM, CSAD, CSTA, DDX17, DHCR7, DNAJB1, DUSP1, EGR1, EIF4BP1, ELOVL6, ERRFI1, F11, FADS1, FHL2, FOS, FOXA1, G0S2, GOPC, HIVEP3, HMOX1, HSPA6, IDI1, IGFBP3, JUN, KLF5, MAFF, MAP3K13, MMD, MVK, NEDD9, NR1I3, NSDHL, PHLDA1, PMVK, PPARA, PPARG, PRNP, SARS1, SERPINE1, SERPINE2, SLC30A1, TAT, TP53, VLDLR (PMID 25868421)
- ACAA2, ACSL4, ANKHD1, ATP8B3, CBARP, CCDC112, CD52, CRABP2, CRH, DHRS12, DHRS9, ELOVL4, ENDOU, ERVFRD-1, ETFA, ETFB, ETFDH, FHL1, GH2, GREM2, IGSF5, LIFR, LIN7B, LY6E, OCIAD2, OLFML2B, PAPPA-AS2, PDK2, PTK2B, SDC1, SLC11A1, SLC6A17, STMN1, SUCLG2-DT, TCL1B, TMEM191A, TMEM198 (PMID 37738295)
- ADGRG1, ALPK2, CEBPG, CHAC1, CLGN, CYP2B7P, CYP2J2, DCLK1, ELF3, ERICH5, FAM241A, FGF21, GALT, HADHB, IFRD1, INHBE, ITPKA, KLF11, LINC01093, LRRC31, LTBP1, LYRM1, PHGDH, PLIN1, PLIN4, PSAT1, RARRES1, RND3, SH3BGRL2, SLC16A13, SLC25A30, SLC27A2, SLC7A11, SLCO2A1, SULT1B1, TRIM31, YARS1 (PMID 32588087)
- AGXT2, APP, CIAO2A, COMT, CRP, CXCL1, CYP2A6, CYP7A1, DSG2, EEF1G, FAH, FGB, FGFR2, FGG, FMO5, GCLM, GGH, GSTA2, GSTA5, HP, IGFBP1, MLLT11, SAA1, SLC10A1, SLC1A2, SLC22A1, TNFSF10, TRIB3, UGT2B7 (PMID 33772556)
- ARG2, ATP5F1C, CES2, CPT1A, CPT1B, CPT2, CRAT, CROT, CYP51A1, ENTPD7, FDFT1, GAD1, GALNT2, GFPT1, GFPT2, HMGCR, HMGCS1, LIPG, MSMO1, PIK3C2A, PTEN, SLC25A20, SQLE, TPK1, YOD1 (PMID 23978341)
- ACACA, ATF4, ATF6, COL17A1, ERN1, F2RL2, FGF23, GAL3ST1, HBQ1, HLA-DRB1, HLA-DRB5, HSPA5, IL24, KRT7, PTX, SERPINB2, TIMP2 (PMID 36251517)
- ACSL1, ANGPTL4, APOA2, APOA5, CYP2B6, CYP3A4, FABP1, HADHA, HSD17B4, PDK4, PEX11A, PLIN2, POR, SLC25A34, TXNIP (PMID 23567314)
- ADAMTSL2, CLOCK, FAIM2, FGFBP1, FOLH1, GARIN5A, GPX3, GYPE, KITLG, LRRC49, PFN2, PRTG, SGO1 (PMID 23146750)
- AKT1, BRPF1, CACTIN, CDKN1C, CXCL3, CXCL5, GNAS, IL33R, KLHL31, PDZK1IP1, SAA2, UNC13B, ZNF771 (PMID 38568856)
- ALDH1L2, CARS1, CYP2C8, MIR217, MIR3119-1, MT1L, NEXMIF, PRAMEF10, SESN2, SMC2-DT, STC2, ULBP1, ZNF285CP (PMID 38513818)
- AKR1B10, APOA4, AQP7P1, C2orf81, CIDEC, CREB3L3, CYP4A22, DAPK2, GPRIN3, HPS5, MUC4, SLC25A47 (PMID 27153767)
- ABCB4, ALAS1, CES5A, CYP2C19, CYP3A5, CYP3A7, GPX2, MGST3, SLC27A5, SLC6A15, SLC6A9 (PMID 37302725)
- ACOT2, CD36, FASN, GSTM3, MTTP, NQO1, NR1I2, SCD, SLCO1B1, SULT2A1 (PMID 35337807)
- ACOX1, CYP4A1, GK, HMGCS2, PCK1, PCK2, PHKA2, SREBF1 (PMID 21723365)
- COL5A2, ENOX1, IMMP2L, LIF, LRMDA, RRAD, THRSP (PMID 35690182)
- ABCC2, ABCC3, SLC51B, UGT1A1 (PMID 32253466)
- ABCG2, HSD17B1, IGF2R, WNT4 (PMID 35548680)
- ACADM, CDK4, RPS6, TET3 (PMID 32068100)
- ATG3, FABP, MAP1LC3B, PIK3C3 (PMID 37806615)
- BAD, BAX, ELF2A, LMBRD1 (PMID 32790152)
- CXCL8, IL1B, IL6, TNF (PMID 22322153)
- CYP1A1, S100B, TAC1 (PMID 33569802)
- ACADVL, ALDH2 (PMID 38199259)
- CDKN2A, DNMT3A (PMID 22425687)
- CYP4A11, DDIT3 (PMID 19407336)
- MMP2, MMP9 (PMID 24960061)
- NOS2, SOD2 (PMID 36336871)
- PAX8, TG (PMID 34246126)
- CASP3 (PMID 34765786)
- CASP9 (PMID 19468714)
- DGAT1 (PMID 39778647)
- FA2H (PMID 35370244)
- OVOL1 (PMID 37834465)
- SUMO2 (PMID 30426790)

The compound results in decreased expression of protein:
- ADAM10, ADPGK, AGFG2, AGRN, AGT, AGXT, AHSG, AIF1L, ALG1, AMBP, ANXA4, AP1B1, AP1G1, AP1M1, APOA1, APOA2, APOB, APOC1, APOL2, APP, ARAP1, ARFGAP1, ARHGAP18, ARID1A, ARL6IP5, ARL6IP6, ASGR1, ATAD2, ATG9A, ATL2, ATP1B1, ATP6AP2, B2M, B4GAT1, BAG6, BAIAP2, BANF1, BAZ2A, BRD3, BRD4, BRI3BP, C3, C5, CADM1, CALU, CAPRIN1, CCDC50, CCN2, CD14, CD2AP, CD46, CDC27, CDC42EP4, CDCA3, CDK1, CDK9, CDKAL1, CFI, CFL2, CHD1L, CHD4, CHDH, CHMP6, CLIC4, CLPTM1, CLU, CNN2, CNN3, CNNM3, CNP, COL18A1, COPA, COPB1, COPG1, COQ5, COX15, COX5A, COX5B, COX6B1, COX6C, COX7A2, COX7C, CST3, CTDSPL2, CTNNAL1, CYB5A, CYB5B, CYP2W1, CYP51A1, DAG1, DDB1, DDB2, DDX5, DHCR24, DIP2B, DNAJC9, DNM2, DNMT1, DNMT3A, DPEP1, DRG1, ECE1, EDC4, ELMO2, EMC7, ENG, ENPP3, EPHB4, EPS8L2, ERBB2, ERBB3, ERBIN, ERMP1, EWSR1, EXT2, F7, FADS1, FADS2, FAM20B, FBL, FCGRT, FDFT1, FEN1, FGA, FGFR4, FHOD1, FKBP14, FKBP7, FKBP9, FOXRED1, GALNT1, GAS2, GIPC2, GLCE, GLG1, GLT8D1, GNAI2, GOLPH3, GPC3, GRN, GTF2I, GTF3C1, GTF3C3, GXYLT1, H2BC11, H2BC15, HACD2, HCFC1, HDAC2, HDLBP (PMID 26879310)
- HELLS, HEPACAM, HLTF, HMGB2, HMOX1, HSD17B7, HSPB1, IGFBP1, IKBIP, ISCA2, ITGA1, ITIH2, ITM2B, JAK1, C5orf15, KDM1A, KHDRBS1, KHSRP, KIAA0319L, KIAA2013, KRT19, KRT79, LAMA5, LAMB2, LASP1, LGALS3BP, LGALS8, LIMA1, LMF2, LSS, M6PR, MAIP1, MAP1S, MCM3, MCM4, MCM5, MCU, MINPP1, UQCC2, MORF4L1, MPP7, MRPL3, MRPL4, MRPL42, MSH6, MTG1, MTREX, MYL9, NAALAD2, NAPA, NCAPD2, NCAPG, NCAPH, NCOA5, NDUFA10, NDUFA12, NDUFA13, NDUFA2, NDUFA6, NDUFA7, NDUFA9, NDUFAB1, NDUFAF2, NDUFAF4, NDUFB1, NDUFB10, NDUFB11, NDUFB9, NDUFS2, NDUFS4, NDUFS5, NDUFS6, NDUFS7, NEU1, NFU1, NIBAN2, NID1, NPC2, NTRK1, NUMA1, ORM1, OSBPL11, OXA1L, P3H1, P3H3, P3H4, P4HA2, PBXIP1, PCNA, PCSK9, PCYT1A, PDCD10, PDS5B, PDZD8, PEG10, PEG3, PGRMC1, PIGT, PIGU, PIPOX, PISD, PLA2G12B, PLOD1, PLS3, PLXND1, PNKD, PPM1G, PROS1, PRRC1, PTGFRN, RAB13, RAB1B, RAB8B, RABAC1, RACK1, RB1, RBBP7, RCN2, RCOR1, REEP4, REEP6, RETREG2, RETREG3, RETSAT, RFC1, RFC2, RFC5, RP2, RPA1, RPA3, RPS10, RPS13, RPS17, RPS19, RPS20, RPS21, RPS25, RPS28, RPS3, RPS3A, RPSA, RRM1, SAFB, SAR1A, SCD, SCYL1, SDF4, SDHB, SEC13, SEC23IP (PMID 26879310)
- SEC24A, SEC31A, SERPINA1, SERPINA3, SERPINA5, SERPIND1, SERPINF1, SET, SF3B1, SF3B3, SIN3A, SLC25A19, SLC2A3, SLC35B2, SLMAP, SMC1A, SMC2, SNRPA1, SNRPC, SNRPD2, SNRPD3, SNX1, SNX3, SORBS1, SORT1, SPTLC1, SPTLC2, SQLE, SQOR, SRP72, SRP9, SRSF1, SRSF9, SSRP1, STMN1, STT3B, SUPT16H, TACC1, TBC1D10B, TCIRG1, TECR, TEX264, TF, TGFBR2, TGFBR3, THEM6, TMA7, TMEM214, TMEM41A, TMPO, TMT1A, TMX2, TNS1, TNS3, TPX2, TRA2B, TRIR, TSPAN6, TSPAN9, TTYH3, TUBGCP2, TXLNA, TXNIP, UHRF1, UNC93B1, UPF1, UQCC1, UQCRFS1, VASN, VPS26A, VRK1, VSNL1, WFS1, ZC3H15 (PMID 26879310)
- ACP1, ADI1, ALDH7A1, CKAP4, EEF2, FSCN1, G3BP1, GMPS, HNF1A, HNF4A, HSPA4, NANS, PDIA3, PEBP1, PSMC3, STIP1, STRAP, TPT1, UGDH, VPS29 (PMID 22609092)
- CSF1, HGF, MMP7, PAR1, RETN (PMID 32916415)
- ITGB2, RARRES2, THBS2 (PMID 38758093)
- LONP1, SIGMAR1, TRAP1 (PMID 35123991)
- BCL2, GJA1 (PMID 32971237)
- CDH1, CTNNB1 (PMID 23978332)
- CDKN1A (PMID 32700164)
- CDKN1B (PMID 29502166)
- CYP7A1 (PMID 32253466)
- TTF1 (PMID 34246126)

The compound results in increased expression of protein:
- AAK1, AARS1, ABAT, ABHD10, ACAA2, ACADM, ACADSB, ACADVL, ACAT1, ACO2, ACOT9, ACSF2, ACSF3, ACSL1, ADSL, AGK, AGMAT, GPAT3, AK3, AK4, AKAP1, AKAP12, AKR1B10, AKR7A2, ALDH1L2, ALDH5A1, ALDH6A1, ALDH7A1, ALDH9A1, AMT, ANXA5, APRT, ARG2, ARHGEF2, ARMC1, ARMCX3, ARSA, AUH, BAG2, BAIAP2L1, BBC3, BCL2L1, BLMH, BPHL, CARS2, CAVIN1, CAVIN2, CBR4, CCN1, CD55, CHCHD2, CHCHD4, CHMP4B, CHORDC1, CIB1, CISD1, CLPP, CLYBL, CNNM4, CNTNAP1, COA4, COA6, COX20, CPLX2, CPS1, CRAT, CS, CYP1A1, CYP24A1, CYP2S1, CYSTM1, DAPK3, DARS2, DCXR, DECR1, DHX30, DIABLO, DLD, DLST, DNAJC11, DUT, DYNC1I2, DYNC1LI1, ECPAS, EHD4, EIF3J, EIF5, EIF5B, EPDR1, EPHA2, ERN1, ETHE1, EXD2, FAHD1, FAHD2A, FASTKD2, FASTKD5, FBXO2, FILIP1L, FMNL2, FTH1, GARS1, GART, GATD3, GCDH, GCSH, GDAP1, GDF15, GFER, GFPT1, GLOD4, GLRX, GLS, GNA13, GNL3, GNPDA1, GOT1, GPT2, GPX1, GPX4, GRPEL1, GRPEL2, GSR, GTPBP3, GTPBP4, H1-0, H1-10, HARS2, HAX1, HBA1, HIBADH, HIBCH, HINT1, HINT2, HMGCL, HP1BP3, HPD, HSD17B10, HSDL1, HSPD1, HTRA2, IBA57, IDH3A, IDH3B, IFRD1, IMPDH2, IPO4, ITGA2, ITIH3, IVD (PMID 26879310)
- JAG1, KGD4, KRT10, LAMTOR1, LAP3, LARS2, LDLR, LGALS1, LGALS3, LYPLA1, MACROD1, MAOA, MAOB, MAP1B, MCAT, MCCC1, ME2, MFF, MFN1, MFN2, MISP, MIX23, MKKS, MPST, MRM1, MRPL1, MRPL46, MRPS26, MTCH1, MTHFD1L, MTHFD2, MTX1, MTX3, MYO19, NARS2, NCR3LG1, NDUFAF5, NFXL1, NHSL1, NIPSNAP1, NIPSNAP3A, NLN, NQO1, NT5C3A, NT5DC3, NUBPL, OAT, OCIAD1, OCLN, OGDH, OXNAD1, PAFAH1B2, PARL, PAWR, PCCB, PCMT1, PDE12, PDHA1, PDLIM7, PIP4P1, PITRM1, PKP3, PNPLA8, PNPT1, PPA2, PPIF, PRDX6, PRNP, PSAP, PTGES2, PUS1, PVR, PYCR2, PYGB, RAB24, RAB9A, RAP2B, RMDN1, RMDN3, RPL13, RPL14, RPL17, RPL18, RPL23A, RPL24, RPL27A, RPL29, RPL32, RPL34, RPL36A, RPL4, RPL6, RPL7A, RPL8, RRP12, S100A13, S100A14, S100P, SARS1, SBDS, SCO1, SERPINB6, SERPINE2, SGTA, SH3GLB1, SLC12A6, SLC16A6, SLC25A1, SLC25A11, SLC25A22, SLC25A24, SLC25A4, SLC4A7, SMIM20, SPATA20, SPRY4, SPRYD4, SQSTM1, SRC, STAM, STX4, STX7, SUCLG1, SYNJ2BP, TARS1, TCEA1, TDRKH, TFB2M, THEM4, THOC6, TIMM10, TIMM13, TIMM23, TIMM50, TIMM8B, TIMM9, TJAP1, TMEM11, TMEM192, TMEM230, TMEM87B, TNFRSF10A, TNFRSF10B, TNFRSF21, TOMM34, TOMM40, TRABD, TRAP1, TRMT10C, TRPV2 (PMID 26879310)
- TSFM, TSR1, TST, TTC9C, TUBB2A, TWNK, TXNRD1, TXNRD2, UGDH, UMPS, VTI1A, VTN, WARS1, WARS2, XPO5, YARS1, YARS2 (PMID 26879310)
- ACY1, APOA1, APOE, ATP5F1B, CDV3, ESD, GET3, GSPT1, HNRNPK, NDRG1, NPEPPS, OLIG3, PLIN2, PSMD2, RAD23B, STOML2, ZNF658B (PMID 22609092)
- BAK1, BCL2L11, CYCS, HSPA5, ITPR3, TXNIP (PMID 35123991)
- CASP3, CASP9, DDIT3, TP53 (PMID 34765786)
- CDK2, CDKN1A, DNM1L, OPA1 (PMID 38513818)
- CCND1, CDK4, CDK6 (PMID 29502166)
- PPARA, SCD, SREBF1 (PMID 37806615)
- MMP2, MMP9 (PMID 29753068)
- NOS2, SOD2 (PMID 36336871)
- BAX (PMID 32971237)
- CCN2 (PMID 35346789)
- FA2H (PMID 35370244)
- FABP6 (PMID 38758093)
- NANOG (PMID 27153767)
- PAX8 (PMID 34246126)
- PTGS2 (PMID 22322153)

The compound results in decreased activity of protein:
- ABCB1, ABCC1, ABCC4 (PMID 24014645)
- CYP1A2, CYP2C19, CYP3A4 (PMID 31809754)
- CYP2D6, CYP2E1 (PMID 35121066)
- ABCG2 (PMID 23435180)
- GPT (PMID 29156323)
- HNF4A (PMID 22609092)
- HSD11B1 (PMID 22178014)
- HSD11B2 (PMID 36878351)
- HSD17B3 (PMID 20619251)
- SLC22A11 (PMID 38761188)

The compound affects the expression of mRNA:
- SCD, SPP1, SUSD2, SYT14, TIMP3, ZBTB7C (PMID 36251517)
- BAX, FADS2, TET2 (PMID 32068100)
- CCNA2, CCNB1 (PMID 35346789)
- CCNE1 (PMID 25868421)
- CPT1A (PMID 23567314)
- CYP1A2 (PMID 31809754)
- SLC10A1 (PMID 32253466)

The compound results in increased activity of protein:
- CEBPA, DDIT3, FOS, HMGA1, KLF5, PAX6, PGR, STAT4 (PMID 27589886)
- CAT, GSR (PMID 19468714)
- PPARD, PPARG (PMID 23391484)
- CTSB (PMID 26879310)
- NR1I2 (PMID 28115241)
- PPARA (PMID 10581215)

The compound affects the methylation of gene:
- AGAP1, KRT18, MAGI1, SERPINA5, SLC10A2, SRPRB, TNR (PMID 35266797)

The compound results in decreased secretion of protein:
- CCL7, CXCL2 (PMID 32219433)
- IL10, IL4 (PMID 21075133)
- INS (PMID 35563431)
- TSHB (PMID 29488882)

The compound binds to protein:
- ALB (PMID 12807361)
- PPARA (PMID 35752307)
- PPARG (PMID 24998974)
- THRA (PMID 24819616)

The compound affects the expression of protein:
- CLEC5A, HMOX1, LBP, RNASE3 (PMID 38537583)

The compound results in increased cleavage of protein:
- CASP1 (PMID 22322153)
- CASP3 (PMID 32971237)
- CASP9 (PMID 35123991)

The compound results in increased phosphorylation of protein:
- MAPK1, MAPK3 (PMID 29753068)
- PXN (PMID 27572461)

The compound results in increased secretion of protein:
- IGF1 (PMID 31923581)
- TSHB (PMID 36174755)

The compound results in increased expression of protein modified form:
- MAP1LC3A, MAP1LC3B (PMID 26879310)

The compound affects the folding of protein:
- ALB (PMID 16852974)

The compound results in decreased phosphorylation of protein:
- CCND1 (PMID 32700164)

The compound results in increased methylation of promoter:
- GSTP1 (PMID 22425687)

The compound results in decreased methylation of gene:
- IGF2 (PMID 27553991)

The compound results in increased degradation of protein:
- NFKBIA (PMID 22322153)

The compound affects the localization of protein:
- RELA (PMID 22322153)

The compound affects the activity of protein:
- TEK (PMID 21251949)

Interactions in context:
- ABCG2 protein results in increased transport of the compound (PMID 24014645)
- PPARA inhibits the reaction [the compound results in increased expression of ACAA1A mRNA] (PMID 19751795)
- PPARA inhibits the reaction [the compound results in increased expression of ACAA1A protein] (PMID 19751795)
- the compound results in decreased expression of and results in decreased phosphorylation of ACACA protein (PMID 38513818)
- [PPARA co-treated with the compound] results in increased expression of ACADM mRNA (PMID 19751795)
- [PPARA co-treated with the compound] results in increased expression of ACADM protein (PMID 19751795)
- [perfluorooctane sulfonic acid co-treated with the compound co-treated with perfluoro-n-nonanoic acid co-treated with perfluorohexanesulfonic acid] results in decreased expression of ACAT2 mRNA (PMID 38117326)
- [the compound co-treated with perfluorooctane sulfonic acid co-treated with perfluorohexanesulfonic acid] results in increased expression of ACOT12 mRNA (PMID 38603627)
- [Plasticizers co-treated with Cosmetics co-treated with Flame Retardants co-treated with the compound co-treated with Phytoestrogens] results in increased expression of ACSS3 mRNA (PMID 33325755)
- [perfluorooctane sulfonic acid co-treated with the compound co-treated with perfluorohexanesulfonic acid] results in decreased expression of ADH4 mRNA (PMID 38117326)
- [perfluorooctane sulfonic acid co-treated with the compound co-treated with perfluoro-n-nonanoic acid co-treated with perfluorohexanesulfonic acid] results in decreased expression of ADH4 mRNA (PMID 38117326)
- the compound binds to and results in decreased folding of ALB protein (PMID 16113999)
- the compound inhibits the reaction [Progesterone affects the expression of ALPPL2 mRNA] (PMID 31896193)
- Progesterone inhibits the reaction [the compound inhibits the reaction [Progesterone affects the expression of ALPPL2 mRNA]] (PMID 31896193)
- [Plasticizers co-treated with Cosmetics co-treated with Flame Retardants co-treated with the compound co-treated with Phytoestrogens] results in increased expression of AOX1 mRNA (PMID 33325755)
- the compound promotes the reaction [Dihydrotestosterone results in increased activity of AR protein] (PMID 29601859)
- [Plasticizers co-treated with Cosmetics co-treated with Flame Retardants co-treated with the compound co-treated with Phytoestrogens] results in decreased expression of ARHGDIG mRNA (PMID 33325755)
- [Plasticizers co-treated with Cosmetics co-treated with Flame Retardants co-treated with the compound co-treated with Phytoestrogens] results in decreased expression of ASS1 mRNA (PMID 33325755)
- ATG5 protein promotes the reaction [the compound results in increased expression of MAP1LC3B protein modified form] (PMID 26879310)
- [the compound co-treated with perfluorotetradecanoic acid] results in decreased expression of ATG7 mRNA (PMID 37806615)
- [Plasticizers co-treated with Cosmetics co-treated with Flame Retardants co-treated with the compound co-treated with Phytoestrogens] results in increased expression of ATP6V0A4 mRNA (PMID 33325755)
- [the compound co-treated with Carbenoxolone] results in increased expression of BAX protein (PMID 32971237)
- Tretinoin inhibits the reaction [the compound results in increased expression of BAX protein] (PMID 32971237)
- [Plasticizers co-treated with Cosmetics co-treated with Flame Retardants co-treated with the compound co-treated with Phytoestrogens] results in increased expression of BCAS3 mRNA (PMID 33325755)
- [the compound co-treated with Carbenoxolone] results in decreased expression of BCL2 protein (PMID 32971237)
- Tretinoin inhibits the reaction [the compound results in decreased expression of BCL2 protein] (PMID 32971237)
- [Plasticizers co-treated with Cosmetics co-treated with Flame Retardants co-treated with the compound co-treated with Phytoestrogens] results in increased expression of BCL2L1 mRNA (PMID 33325755)
- the compound inhibits the reaction [Calcitriol results in increased expression of BGLAP mRNA] (PMID 33033332)
- [Plasticizers co-treated with Cosmetics co-treated with Flame Retardants co-treated with the compound co-treated with Phytoestrogens] results in decreased expression of BRI3BP mRNA (PMID 33325755)
- [Plasticizers co-treated with Cosmetics co-treated with Flame Retardants co-treated with the compound co-treated with Phytoestrogens] results in increased expression of C1ORF115 mRNA (PMID 33325755)
- [Plasticizers co-treated with Cosmetics co-treated with Flame Retardants co-treated with the compound co-treated with Phytoestrogens] results in decreased expression of C1QBP mRNA (PMID 33325755)
- [Plasticizers co-treated with Cosmetics co-treated with Flame Retardants co-treated with the compound co-treated with Phytoestrogens] results in increased expression of CACFD1 mRNA (PMID 33325755)
- [the compound co-treated with perfluorooctane sulfonic acid co-treated with perfluorohexanesulfonic acid] results in increased expression of CACNA1F mRNA (PMID 38603627)
- [the compound co-treated with Carbenoxolone] results in increased cleavage of CASP3 protein (PMID 32971237)
- Tretinoin inhibits the reaction [the compound results in increased cleavage of CASP3 protein] (PMID 32971237)

Compound: perfluorooctanoic acid (MeSH C023036)
